Model Exported from COBRA Toolbox (BioModels MODEL2408040004): Exchange and demand reactions
Organism: an unnamed organism
51 reactions.

Boundary reactions, extracellular, both ways: Alpha-D-glucose(Extracellular); Nitrogen(Extracellular); Nitrite(Extracellular); Hydrogen(Extracellular); H2O(Extracellular); Hydrogen Peroxide(Extracellular); Ammonia; Sulfate(Extracellular); Orthophosphate(Extracellular).

Boundary reactions, extracellular, leaves the system: D-Fructose(Extracellular); Mannitol; Maltose(Extracellular); Sucrose(Extracellular); D-Galactose(Extracellular); Carbon dioxide(Extracellular); Glycerol(Extracellular); Glycolaldehyde(Extracellular); Glycine(Extracellular); L-Alanine(Extracellular); L-Valine(Extracellular); L-Leucine(Extracellular); L-Isoleucine(Extracellular); L-Glutamate(Extracellular); L-Glutamine(Extracellular); L-Methionine(Extracellular); L-Cysteine(Extracellular); L-Aspartate(Extracellular); L-Asparagine(Extracellular); L-Proline(Extracellular); L-Tryptophan(Extracellular); L-Tyrosine(Extracellular); L-Phenylalanine(Extracellular); L-Serine(Extracellular); L-Threonin(Extracellular); L-Lysine(Extracellular); L-Arginine(Extracellular); Acetate(Extracellular); Butyrate(Extracellular); Propionate(Extracellular); PENT; acrylate(Extracellular); Hexanoate; Urea; Nicotinic acid(Extracellular); 4-Aminobenzoate(Extracellular); BIOMASS.

Boundary reactions, extracellular, closed by default: (S)-Malate(Extracelllular); Formate(Extracellular); D-Lactate(Extracellular); Ethanol(Extracellular); L-Histidine(Extracellular).